Organism: Homo sapiens

Components:
TRAPPC3 (Trafficking protein particle complex subunit 3, UniProt O43617)
TRAPPC6A (Trafficking protein particle complex subunit 6A, UniProt O75865)
TRAPPC2 (Trafficking protein particle complex subunit 2, UniProt P0DI81)
TRAPPC11 (Trafficking protein particle complex subunit 11, UniProt Q7Z392)
TRAPPC5 (Trafficking protein particle complex subunit 5, UniProt Q8IUR0)
TRAPPC12 (Trafficking protein particle complex subunit 12, UniProt Q8WVT3)
TRAPPC2L (Trafficking protein particle complex subunit 2-like protein, UniProt Q9UL33)
TRAPPC4 (Trafficking protein particle complex subunit 4, UniProt Q9Y296)
TRAPPC8 (Trafficking protein particle complex subunit 8, UniProt Q9Y2L5)
TRAPPC1 (Trafficking protein particle complex subunit 1, UniProt Q9Y5R8)

Disease: Colorectal cancer [MONDO:0005575]: A primary or metastatic malignant neoplasm that affects the colon or rectum.; Spondyloepiphyseal dysplasia tarda [MONDO:0019667]: Spondyloepiphyseal dysplasia tarda (SEDT) is characterized by disproportionate short stature in adolescence or adulthood, associated with a short trunk and arms and barrel-shaped chest.
PDB structures: 2c0j
Evidence: biological system reconstruction evidence based on inference from background scientific knowledge used in manual assertion (ECO:0005547)
References: PMID 24917561, PMID 27066478

Complex: TRAPP III complex, TRAPPC2 variant
Complex Portal accession: CPX-4750
Also called: Transport protein particle III complex; TRAPP-III complex

Multimeric vesicle tethering complex involved in vesicle transport between endoplasmic reticulum and Golgi compartments and in the regulation of COPII vesicle coating. Acts as guanine exchange factors towards RAB1 (P62820) and RabE/Rab11 (P62491). Mutations in the core subunit TRAPPC2 are known to cause Spondyloepiphyseal dysplasia tarda (SEDT), while TRAPPC4 was implicated in tumorigenesis of colorectal cancer.

Properties: Evolutionary conserved complex and originally described in yeast, where three TRAPP complexes are known to exist: TRAPPI (CPX-1940), TRAPPII (CPX-1939) and TRAPPIII (CPX-1383). In mammals only TRAPPII (CPX-4749, CPX-6902) and TRAPPIII (this and CPX-6903) exist, they share a common core subcomplex (also called TRAPPI) formed by TRAPPC1, TRAPPC2, TRAPPC2L, TRAPPC3, TRAPPC4 and TRAPPC5.

Gene Ontology: guanyl-nucleotide exchange factor activity (GO:0005085); TRAPPIII protein complex (GO:1990072); endoplasmic reticulum to Golgi vesicle-mediated transport (GO:0006888); vesicle tethering (GO:0099022); cytoplasm (GO:0005737); COPII vesicle coating (GO:0048208)